Possible Homo sapiens genes, matched automatically to the figure's text: IDO1, AHR, PC

Caption: Trp metabolism-mediated immunosuppressive mechanisms of IDOs and TDO (created with biorender.com). More than 95% of free Trp is catabolized through the tryptophan-kynurenine (Trp-Kyn) pathway, which leads to decreased Trp levels and increased Kyn levels. Trp depletion results in the accumulation of uncharged Trp-tRNA and activation of the stress-response kinase (GCN2), thus inducing cell cycle arrest of CD8+ Teff cells and promoting differentiation and activity of Treg cells. Trp consumption restrains the activity of immune-regulatory kinases mTORC1 and PKC-θ, along with the activation of autophagy, which will limit T-cell function in tumor microenvironment. Kyn metabolites accumulation activates AHR, and then results in the generation of Treg cells. Meanwhile, activated AHR also promotes tumor immune tolerance by upregulating PD-1 expression. These mechanisms work together to form an immunosuppressive microenvironment.
Paper: Targeting Indoleamine Dioxygenase and Tryptophan Dioxygenase in Cancer Immunotherapy: Clinical Progress and Challenges. Xuerun Peng, et al. Drug Des Devel Ther. 2022;16:2639-2657. PMC9374094, F2
Pathway figure: Targeting Indoleamine Dioxygenase and Tryptophan Dioxygenase in Cancer Immunotherapy: Clinical Progress and Challenges
